Pathway figure: DA polymerization pathway
Paper: Unmasking the Effects of L-DOPA on Rapid Dopamine Signaling with an Improved Approach for Nafion Coating Carbon-Fiber Microelectrodes. Lingjiao Qi, et al. Anal Chem. ;88(16):8129-8136. PMC5226322, SF1
